Pathway: dTMP biosynthesis via salvage pathway
Organism: Yersinia pseudotuberculosis serotype O:1b (strain IP 31758)

Class: Pyrimidine metabolism

Sub-pathway: dTMP from thymine
Step 1 of 2: Thymidine phosphorylase, gene deoA (YpsIP31758_3497), UniProt A7FMH4, EC 2.4.2.4
  thymidine + phosphate = 2-deoxy-alpha-D-ribose 1-phosphate + thymine [RHEA:16037]
  Evidence for the pathway: by sequence model
